# MYO5A
Organism: Homo sapiens

Complexes listed under this subunit:
- SPIRE2, MYO5A [PDB; PDB:5jcy]
- RAB11A x3, MYO5A x3 [PDB; PDB:5jcz]
- MYO5A x2 [PDB; PDB:4lli, PDB:4j5l, PDB:4lx1]
- DLC1-DLGAP1-MYO5A complex: DLGAP1, DLC1, MYO5A [CORUM; PMID 10844022]
- Rab27a-melanophilin-myosin-Va complex: RAB27A, MLPH, MYO5A [Compleat; PMID 12531900]